Protein L-cysteine (cpd12172) in ModelSEED biochemistry

formula C4H6N2O2R2S, charge 0, mass 148.0; SMILES *NC(=O)[C@H](CS)NC(*)=O

Synonyms: Protein-L-cysteine

KEGG C02743

Formed in:
- H2O + S-Palmitoylprotein <=> H+ + Palmitate + Protein L-cysteine (rxn14027, EC 3.1.2.22)
Consumed in:
- Protein L-cysteine + DNA containing 6-O-methylguanine <=> Protein S-methyl-L-cysteine + DNA containing guanine (rxn06647, EC 2.1.1.63)
- ATP + Higher fatty acid + Protein L-cysteine <=> PPi + AMP + H+ + Acyl-protein thioester (rxn39295)
- Palmitoyl-CoA + Protein L-cysteine <=> CoA + S-Palmitoylprotein (rxn40272, EC 2.3.1.225)
- NADP + Long-chain aldehyde + Protein L-cysteine <=> NADPH + H+ + Acyl-protein thioester (rxn40319)